Application of the Redirect PCR-targeting system in cosG9B3 for the inactivation of gilOIII
Inactivation of gilGT, Encoding a C-Glycosyltransferase, and gilOIII, Encoding a P450 Enzyme, Allows the Details of the Late Biosynthetic Pathway to Gilvocarcin V to be Delineated. Tao Liu, et al. Chembiochem. ;7(7):1070-1077. PMC2879343, F3

Application of the Redirect PCR-targeting system in cosG9B3 for the inactivation of gilOIII. FRT: FLP(flippase) recognition target; CHL: chloramphenicol-resistance gene; primer 1: GilOIII_FRT_rev; primer 2: GilOIII_FRT_forw; GT: glycosyltransferase-encoding gene; L: gene of unknown function (see also ). After an in-frame deletion a 81 bp long FRT scar remains.
